Organism: Rickettsia bellii (strain OSU 85-389)

Sub-pathway: menaquinol from 1,4-dihydroxy-2-naphthoate
Step 2 of 2: Ubiquinone/menaquinone biosynthesis C-methyltransferase UbiE, gene ubiE (A1I_06730), UniProt A8GXR2, EC 2.1.1.163, 2.1.1.201
  a 2-demethylmenaquinol + S-adenosyl-L-methionine = a menaquinol + S-adenosyl-L-homocysteine + H(+) [RHEA:42640]
  a 2-methoxy-6-(all-trans-polyprenyl)benzene-1,4-diol + S-adenosyl-L-methionine = a 5-methoxy-2-methyl-3-(all-trans-polyprenyl)benzene-1,4-diol + S-adenosyl-L-homocysteine + H(+) [RHEA:28286]
  Evidence for the pathway: by sequence model

Pathway: menaquinone biosynthesis (quinol/quinone metabolism) in Rickettsia bellii (strain OSU 85-389).
